Folate biosynthesis in an organism that the file does not name
Subsystem of OptFlux repository model iMA871, a genome-scale metabolic model of an organism that the file does not name. It holds 12 reactions and 11 genes.

- 2 H2O_H2O + GTP_C10H16N5O14P3 -> 2-Amino-4-hydroxy-6-(erythro-1,2,3-trihydroxypropyl)-dihydropteridine triphosphate + Formate_CH2O2 in the cytoplasm. GTP cyclohydrolase I (EC 3.5.4.16), encoded by g212481.
- 2-Amino-4-hydroxy-6-(erythro-1,2,3-trihydroxypropyl)-dihydropteridine triphosphate -> 3 Orthophosphate_H3O4P + 2-Amino-4-hydroxy-6-(D-erythro-1,2,3-trihydroxypropyl)-7,8-dihydropteridine in the cytoplasm. Glycerophosphatase, alkaline phosphatase; nucleoside triphosphatase (EC 3.1.3.1), encoded by g209506.
- 2-Amino-4-hydroxy-6-(D-erythro-1,2,3-trihydroxypropyl)-7,8-dihydropteridine -> 2-Amino-4-hydroxy-6-hydroxymethyl-7,8-dihydropteridine + Glycolaldehyde_C2H4O2 in the cytoplasm. Dihydroneopterin aldolase (EC 4.1.2.25), encoded by g49007.
- 2-Amino-4-hydroxy-6-hydroxymethyl-7,8-dihydropteridine + ATP_C10H16N5O13P3 -> AMP_C10H14N5O7P + 2-Amino-7,8-dihydro-4-hydroxy-6-(diphosphooxymethyl)pteridine in the cytoplasm. 6-Hydroxymethyl-7,8 dihydropterin pyrophosphokinase (EC 2.7.6.3), encoded by g183733.
- 2-Amino-7,8-dihydro-4-hydroxy-6-(diphosphooxymethyl)pteridine + 4-Aminobenzoate_C7H7NO2 -> Dihydropteroate_C14H14N6O3 + Pyrophosphate_H4O7P2 in the cytoplasm. Dihydropteroate synthase (EC 2.5.1.15), encoded by g49007.
- L-Glutamate_C5H9NO4 + Dihydropteroate_C14H14N6O3 + ATP_C10H16N5O13P3 -> Orthophosphate_H3O4P + 7,8-Dihydrofolate + ADP_C10H15N5O10P2 in the cytoplasm. Dihydrofolate synthase (EC 6.3.2.12), no gene assigned.
- Tetrahydrofolate_C19H23N7O6 + L-Glutamate_C5H9NO4 + ATP_C10H16N5O13P3 <-> Orthophosphate_H3O4P + Tetrahydrofolyl-[Glu](n) + ADP_C10H15N5O10P2 in the cytoplasm. Tetrahydrofolylpolyglutamate synthase (EC 6.3.2.17), encoded by ((g174911 or g50605) or g54580) or g122883.
- 7,8-Dihydrofolate + NADPH_C21H30N7O17P3 -> Tetrahydrofolate_C19H23N7O6 + NADP(+)_C21H28N7O17P3 in the cytoplasm. Dihydrofolate reductase (EC 1.5.1.5), encoded by g47150.
- H2O_H2O + NAD(+)_C21H27N7O14P2 + Glycolaldehyde_C2H4O2 <-> NADH_C21H29N7O14P2 + Glycolate_C2H4O3 in the cytoplasm. Glycolaldehyde dehydrogenase (EC 1.2.1.21), no gene assigned.
- Oxygen_O2 + Glycolate_C2H4O3 -> Hydrogen peroxide_H2O2 + Glyoxylate_C2H2O3 in the cytoplasm. Glycolate oxidase (EC 1.1.3.15), encoded by g46259 or g46010.
- Chorismate_C10H10O6 + L-Glutamine_C5H10N2O3 -> 4-Amino-4-deoxychorismate_C10H11NO5 + L-Glutamate_C5H9NO4 in the cytoplasm. Aminodeoxychorismate synthase (EC 6.3.5.8), no gene assigned.
- 4-Amino-4-deoxychorismate_C10H11NO5 -> Pyruvate_C3H4O3 + 4-Aminobenzoate_C7H7NO2 in the cytoplasm. Aminodeoxychorismate lyase (EC 4.1.3.38), no gene assigned.